MNXR196323: UDP-alpha-D-galactose:cyanidin 3-O-galactosyltransferase

Reaction: UDP + cyanidin 3-O-beta-D-galactoside + H(+) = UDP-alpha-D-galactose + cyanidin
Mass and charge balanced.
EC numbers: 2.4.1.294 (cyanidin 3-O-galactosyltransferase)

The same reaction in each source database:
- KEGG R10240 (UDP-alpha-D-galactose:cyanidin 3-O-galactosyltransferase): UDP-alpha-D-galactose + Cyanidin <=> UDP + Cyanidin 3-O-galactoside
- MetaCyc RXN-13960: UDP-alpha-D-galactose + cyanidin => cyanidin-3-O-beta-D-galactoside + UDP
- Rhea 35631: cyanidin + UDP-alpha-D-galactose = cyanidin 3-O-beta-D-galactoside + UDP + H(+)
